MNXR195037: protein acetyllysine N-acetyltransferase

Reaction: acetylated Acetyl-CoA synthetase (MNXM1137358) + NAD(+) (MNXM8) + H2O (WATER) = Acetyl-CoA synthetase (MNXM1137359) + nicotinamide (MNXM216) + 2''-O-acetyl-ADP-D-ribose (MNXM732228)
Not balanced or not checked.
Compounds:
- acetylated Acetyl-CoA synthetase (MNXM1137358; sabiorkM:31768)
- NAD(+) (MNXM8; chebi:57540), C21H26N7O14P2, charge -1, SMILES NC(=O)C1=CC=C[N+]([C@@H]2O[C@H](COP(=O)([O-])OP(=O)([O-])OC[C@H]3O[C@@H](N4C=NC5=C4N=CN=C5N)[C@H](O)[C@@H]3O)[C@@H](O)[C@H]2O)=C1
- H2O (WATER; mnx:WATER), H2O, charge 0, SMILES [H]O[H]
- Acetyl-CoA synthetase (MNXM1137359; sabiorkM:31769)
- nicotinamide (MNXM216; chebi:17154), C6H6N2O, charge 0, SMILES NC(=O)C1=CC=CN=C1
- 2''-O-acetyl-ADP-D-ribose (MNXM732228; chebi:83767), C17H23N5O15P2, charge -2, SMILES CC(=O)O[C@H]1C(O)O[C@H](COP(=O)([O-])OP(=O)([O-])OC[C@H]2O[C@@H](N3C=NC4=C(N)N=CN=C43)[C@H](O)[C@@H]2O)[C@H]1O
EC numbers: 2.3.1.286 (protein acetyllysine N-acetyltransferase)

The same reaction in each source database:
- SABIO-RK 15624: NAD+ + H2O + acetylated Acetyl-CoA synthetase = Nicotinamide + o-Acetyl-ADP-ribose + Acetyl-CoA synthetase
